irgf3 (ZFIN:ZDB-GENE-051212-6)
GO-CAM causal activity model. Organism: Danio rerio.

Annotated activities:
- irgf3 has GTP binding [PMID 16277747]
- irgf3 has GTPase activity [PMID 16277747]